Catabolism of lysine to succinate in Escherichia coli K-12
Widespread bacterial lysine degradation proceeding via glutarate and L-2-hydroxyglutarate. Sebastian Knorr, et al. Nat Commun. 2018;9:5071. PMC6265302, F1

Catabolism of lysine to succinate in Escherichia coli K-12. Summary of the central metabolic pathway discovered in this study and of the corresponding gene cluster with its regulation (grey inset) in E. coli. We show that E. coli CsiD (carbon starvation induced protein D) functions as a α-ketoglutarate-dependent, CO2- and succinate-forming glutarate hydroxylase, which produces L-2-hydroxyglutarate, and that E. coli LhgO (L-2-hydroxyglutarate oxidase) acts as a membrane-bound, ubiquinone-linked, α-ketoglutarate-producing L-2-hydroxyglutarate dehydrogenase. Effectively, glutarate is converted to succinate by these two reactions. We also show that E. coli feeds glutarate into these reactions from 5-aminovalerate by promiscuous GabT, when acting as 5-aminovalerate transaminase, and by promiscuous GabD, when acting as glutarate seminaldehyde dehydrogenase. Thus, these GabT-GabD-CsiD-LhgO reactions link the central metabolism (TCA cycle) with the yet incompletely known lysine catabolism in E. coli, that is, with LdcC and CadA as lysine decarboxylases, PatA (putrescine transaminase) acting as cadaverine transaminase and PatD as 5-aminopentanal dehydrogenase, , , . The catabolism of lysine by this pathway is specifically induced in the stationary phase of E. coli (see text). The inbox shows the structure and regulation of the csiD-lhgO-gabD-gabT operon, which include also genes gabP encoding for a gamma-aminobutyrate (GABA) transporter that also imports the C5-homologue 5-aminovalerate and csiR encoding for a ligand-dependent transcription factor. Arrows represent transcription start sites (TSS) of different transcripts. Transcription of the operon is known to be enhanced by regulators cAMP-CRP, leu-LRP and H-NS, , and repressed by CsiR. We demonstrated that this repression is relieved specifically upon binding of glutarate to CsiR

Candidate Homo sapiens genes, from OCR of the figure and alias matching: CAD
